RHEA:57896: a 5'-end (N(7)-methyl 5'-triphosphoguanosine)-(N(6),2'-O-dimethyladenosine) in mRNA + 2-oxoglutarate + O2 = a 5'-end (N(7)-methyl 5'-triphosphoguanosine)-(2'-O-methyladenosine) in mRNA + formaldehyde + succinate + CO2

Left side:
- a 5'-end (N(7)-methyl 5'-triphosphoguanosine)-(N(6),2'-O-dimethyladenosine) in mRNA: GENERIC:11519; reactive part 5'-(N(7)-methyl 5'-triphosphoguanosine)-N(6),2'-O-dimethyladenosine residue (CHEBI:85959)
- 2-oxoglutarate [2-oxoglutarate(2−)]: CHEBI:16810; formula C5H4O5, charge -2; SMILES O=C([O-])CCC(=O)C(=O)[O-]
- O2 [dioxygen]: CHEBI:15379; formula O2, charge 0; SMILES O=O
Right side:
- a 5'-end (N(7)-methyl 5'-triphosphoguanosine)-(2'-O-methyladenosine) in mRNA: GENERIC:11518; reactive part 5'-(N(7)-methyl 5'-triphosphoguanosine)-2'-O-methyladenosine residue (CHEBI:85958)
- formaldehyde: CHEBI:16842; formula CH2O, charge 0; SMILES C=O
- succinate [succinate(2−)]: CHEBI:30031; formula C4H4O4, charge -2; SMILES O=C([O-])CCC(=O)[O-]
- CO2 [carbon dioxide]: CHEBI:16526; formula CO2, charge 0; SMILES O=C=O
Reaction SMILES (left to right): *O[C@H]1[C@@H](OC)[C@H](N2/C=N\C3=C2N=CN=C3NC)O[C@@H]1COP(=O)([O-])OP(=O)([O-])OP(=O)([O-])OC[C@H]1O[C@@H](N2C=[N+](C)C3=C2N=C(N)NC3=O)[C@H](O)[C@@H]1O.O=C([O-])CCC(=O)C(=O)[O-].O=O>>*O[C@H]1[C@@H](OC)[C@H](N2/C=N\C3=C2N=CN=C3N)O[C@@H]1COP(=O)([O-])OP(=O)([O-])OP(=O)([O-])OC[C@H]1O[C@@H](N2C=[N+](C)C3=C2N=C(N)NC3=O)[C@H](O)[C@@H]1O.[H]C([H])=O.O=C([O-])CCC(=O)[O-].O=C=O
Status: approved, chemically balanced.

Enzymes curated in Swiss-Prot (6 proteins, 6 organisms):
- Homo sapiens (Human): FTO, Alpha-ketoglutarate-dependent dioxygenase FTO (Q9C0B1; experimental; PMID:28002401, PMID:30197295)
- Canis lupus familiaris (Dog) (Canis familiaris): FTO, Alpha-ketoglutarate-dependent dioxygenase FTO (F1PLN3; by similarity)
- Mus musculus (Mouse): Fto, Alpha-ketoglutarate-dependent dioxygenase FTO (Q8BGW1; by similarity)
- Pongo abelii (Sumatran orangutan) (Pongo pygmaeus abelii): FTO, Alpha-ketoglutarate-dependent dioxygenase FTO (Q5R7X0; by similarity)
- Rattus norvegicus (Rat): Fto, Alpha-ketoglutarate-dependent dioxygenase FTO (Q2A121; by similarity)
- Xenopus laevis (African clawed frog): fto, Alpha-ketoglutarate-dependent dioxygenase FTO (Q68F54; by similarity)

Literature: PMID:28002401
